Ortholog: methionyl aminopeptidase
KEGG ortholog K01265
Symbol: map
EC: 3.4.11.18

Functional classification:
  KEGG Orthology (KO) > Brite Hierarchies > Protein families: metabolism > Peptidases and inhibitors
  Enzymes > 3. Hydrolases > 3.4  Acting on peptide bonds (peptidases) > 3.4.11  Aminopeptidases > 3.4.11.18  methionyl aminopeptidase
  Peptidases and inhibitors > Metallo peptidases > Family M24

Genes in model organisms:
  Homo sapiens (human): METAP2, METAP1, METAP1D
  Mus musculus (house mouse): Metap2, Metap1d, Metap1
  Drosophila melanogaster (fruit fly): CG13630, und, CG5188
  Caenorhabditis elegans (nematode): map-2, map-1
  Saccharomyces cerevisiae (budding yeast): MAP2, MAP1
  Arabidopsis thaliana (thale cress): MAP1C, MAP2A, MAP1A, MAP1B, MAP2B, MAP1D
  Escherichia coli K-12 MG1655: map
  Bacillus subtilis subsp. subtilis 168: mapA, yflG
  Rattus norvegicus (rat): Metap1, Metap1d, Metap2
  Danio rerio (zebrafish): metap2b, metap1, metap1d, metap2a
  Schizosaccharomyces pombe (fission yeast): fma2, fma1
  Oryza sativa japonica (Japanese rice): 4330811, 4336948, 4343067, 4343349, 4346194, 4349075, 4352851
  Mycobacterium tuberculosis H37Rv: mapA, mapB
  Pseudomonas aeruginosa PAO1: PA2748, map
  Synechocystis sp. PCC 6803: map

Cross-references:
  COG: COG0024

References:
  Ben-Bassat A et al. Processing of the initiation methionine from proteins: properties of the Escherichia coli methionine aminopeptidase and its gene structure. J Bacteriol 169:751-7 (1987) PMID:3027045
  Li X and Chang YH. Amino-terminal protein processing in Saccharomyces cerevisiae is an essential function that requires two distinct methionine aminopeptidases. Proc Natl Acad Sci U S A 92:12357-61 (1995) PMID:8618900
  Addlagatta A et al. Structural basis for the functional differences between type I and type II human methionine aminopeptidases. Biochemistry 44:14741-9 (2005) doi:10.1021/bi051691k
